Mir107 (MGI:MGI:3619063)
Organism: Mus musculus
Type: Gene Ontology causal activity model

Annotated activities:
- Mir107 acts causally upstream of or within response to bacterium [expression pattern: PMID 24205035]
- Mir107 acts causally upstream of or within miRNA-mediated post-transcriptional gene silencing (input Clock) [direct assay: PMID 21415270]
- Mir107 acts causally upstream of or within cellular response to lipopolysaccharide [direct assay: PMID 18762567]
- Mir107 acts causally upstream of or within response to oxygen levels [direct assay: PMID 18723672]
- Mir107 acts causally upstream of or within cellular response to amino acid stimulus (occurs in liver) [direct assay: PMID 20548288]
- Mir107 acts causally upstream of or within sensory perception of sound [expression pattern: PMID 23646144]